pralidoxime
Cavia porcellus, Comparative Toxicogenomics Database, MeSH C028797

Interactions in context:
- [Atropine co-treated with pralidoxime co-treated with Obidoxime Chloride] inhibits the reaction [Sarin results in decreased activity of ACHE protein] (PMID 31954867)
- [Atropine co-treated with pralidoxime] inhibits the reaction [Sarin results in decreased activity of ACHE protein] (PMID 31954867)
- pralidoxime inhibits the reaction [Organophosphorus Compounds results in decreased activity of ACHE protein] (PMID 20096273)
- pralidoxime inhibits the reaction [Paraoxon results in decreased activity of ACHE protein] (PMID 20971170)
- pralidoxime inhibits the reaction [Sarin results in decreased activity of ACHE protein] (PMID 19778239, 20433814)
- pralidoxime inhibits the reaction [S-(N,N-diethylaminoethyl) isobutyl methylphosphothiolate results in decreased activity of ACHE protein] (PMID 19778239, 20433814)
- pralidoxime inhibits the reaction [tabun results in decreased activity of ACHE protein] (PMID 20433814)
- pralidoxime inhibits the reaction [VX-agent results in decreased activity of ACHE protein] (PMID 19778239, 20433814)
- [Atropine co-treated with pralidoxime co-treated with Obidoxime Chloride] inhibits the reaction [Sarin results in decreased activity of BCHE protein] (PMID 31954867)
- [Atropine co-treated with pralidoxime] inhibits the reaction [Sarin results in decreased activity of BCHE protein] (PMID 31954867)
